Pathway: (R)-pantothenate biosynthesis
Organism: Aliivibrio salmonicida (strain LFI1238) (Vibrio salmonicida (strain LFI1238))

Class: Cofactor biosynthesis

Sub-pathway: (R)-pantoate from 3-methyl-2-oxobutanoate
Step 1 of 2: 3-methyl-2-oxobutanoate hydroxymethyltransferase, gene panB (VSAL_I2609), UniProt B6ELE1, EC 2.1.2.11
  (6R)-5,10-methylene-5,6,7,8-tetrahydrofolate + 3-methyl-2-oxobutanoate + H2O = 2-dehydropantoate + (6S)-5,6,7,8-tetrahydrofolate [RHEA:11824]
  Cofactors: Mg(2+)
  Location: Cytoplasm
  Function: Catalyzes the reversible reaction in which hydroxymethyl group from 5,10-methylenetetrahydrofolate is transferred onto alpha-ketoisovalerate to form ketopantoate.
  Evidence for the pathway: by sequence model

Sub-pathway: (R)-pantothenate from (R)-pantoate and beta-alanine
Step 1 of 1: Pantothenate synthetase, gene panC (VSAL_I2610), UniProt B6ELE2, EC 6.3.2.1
  (R)-pantoate + beta-alanine + ATP = (R)-pantothenate + AMP + diphosphate + H(+) [RHEA:10912]
  Location: Cytoplasm
  Evidence for the pathway: by sequence model
